Organism: Homo sapiens
Source: DisGeNet, disease

Members (20):
1. ALX3, AQP1, CCBE1, CCDC88A, CDC42, EPHB4, FAT4, FLT4, FOXC2, GATA2, GJA1, GJC2, IKBKG, KIF11, PIEZO1, PTPN14, SOX18, TTR, VEGFC, ZNHIT3

Category: Lymphatic Diseases